ic_1306: penicillin breakdown
Organism: Escherichia coli CFT073
2 reactions and 4 genes.

1. Penicillin transport via outer membrane porin (PENGt1)
   Penicillin G [extracellular space] <=> Penicillin G [periplasm]
   Genes: C_RS01780 or C_RS05045 or C_RS08560 or C_RS13075

2. 6 aminopenicillanic acid transport via outer membrane porin (6APAt1)
   6 Aminopenicillanic acid [extracellular space] <=> 6 Aminopenicillanic acid [periplasm]
   Genes: C_RS01780 or C_RS05045 or C_RS08560 or C_RS13075